A drug

## Properties
* Formula: C6400H9878N1714O2006S46
* Exact mass: 144313.0785
* Mol weight: 144402.27
* Type: Peptide Monoclonal antibody
* Sequence: (Heavy chain) EVQLVESGGG LVKPGGSLRL SCAASGFTFS SYGMSWVRQA PGKGLEWVAT INSGGSNTYY PDSLKGRFTI SRDNAKNSLY LQMNSLRAED TAVYYCARHD GGAMDYWGQG TTVTVSSAST KGPSVFPLAP SSKSTSGGTA ALGCLVKDYF PEPVTVSWNS GALTSGVHTF PAVLQSSGLY SLSSVVTVPS SSLGTQTYIC NVNHKPSNTK VDKRVEPKSC DKTHTCPPCP APELLGGPSV FLFPPKPKDT LMISRTPEVT CVVVDVSHED PEVKFNWYVD GVEVHNAKTK PREEQYNSTY RVVSVLTVLH QDWLNGKEYK CKVSNKALPA PIEKTISKAK GQPREPQVYT LPPSREEMTK NQVSLTCLVK GFYPSDIAVE WESNGQPENN YKTTPPVLDS DGSFFLYSKL TVDKSRWQQG NVFSCSVMHE ALHNHYTQKS LSLSPG (Light chain) DIQMTQSPSS LSASVGDRVT ITCRASESIY SYLAWYQQKP GKAPKLLVYN TKTLPEGVPS RFSGSGSGTD FTLTISSLQP EDFATYYCQH HYGTPPWTFG QGTRLEIKRT VAAPSVFIFP PSDEQLKSGT ASVVCLLNNF YPREAKVQWK VDNALQSGNS QESVTEQDSK DSTYSLSSTL TLSKADYEKH KVYACEVTHQ GLSSPVTKSF NRGEC (Disulfide bridge: H22-H96, H144-H200, H220-L215, H226-H'226, H229-H'229, H261-H321, H367-H425, H'22-H'96, H'144-H'200, H'220-L'215, H'261-H'321, H'367-H'425, L23-L88, L135-L195, L'23-L'88, L'135-L'195)

## Efficacy
* Antineoplastic

## Targets
* CD276

## Pathways of the targets
* Cell adhesion molecules (hsa04514)

Name of this drug: Vobramitamab (USAN/INN)
KEGG drug D12517

## Classification
* Target-based classification of drugs > Cell surface molecules and ligands > Other cell surface molecules > CD molecules > CD276

## Cross-references
* CAS: 2490556-50-6
* PubChem: 497620930
